Data on one enzyme class from the literature (BRENDA)
Reaction: a hydroperoxyicosatetraenoate = a hydroxyepoxyicosatrienoate

Substrates and products:
- linoleic, arachidonic, and eicosapentaenoic acids, the methyl esters of arachidonic acid and linoleic acid, arachidonyl phosphatidylcholine, anandamide, and the cholesteryl ester of arachidonic acid are no substrates; Homo sapiens [Yu 2003]
- (12R)-HPETE -> (8R)-hydroxy-(11R,12R)- epoxyeicosa-(5Z,9E,14Z)-trienoic acid (preferred substrate); Homo sapiens [Yu 2005]
- (12R)-HPETE -> (8R)-hydroxy-(11R,12R)-epoxyeicosa-(5Z,9E,14Z)-trienoic acid; Homo sapiens [Yu 2007]
- (12R)-HPETE -> (8R)-hydroxy-(11R,12R)-epoxyeicosa-(5Z,9E,14Z)-trienoic acid + 12-oxoeicosatetraenoic acid (preferred substrate; product: 2:1 ratio); Homo sapiens [Yu 2003]
- (12S)-HPETE -> (10R)-hydroxy-(11S,12S)-epoxyeicosa-(5Z,8Z,14Z)-trienoic acid + (8R)-hydroxy-(11S,12S)-epoxyeicosa-(5Z,9E,14Z)-trienoic acid; Homo sapiens [Yu 2003]
- (12S)-HPETE -> ?; Homo sapiens [Yu 2007]
- (15S)-HPETE -> (13R)-hydroxy-(14S,15S)-epoxyeicosa-(5Z,8Z,11Z)-trienoic acid; Homo sapiens [Yu 2005]
- (15S)-HPETE -> 15-oxoeicosa-(5Z,8Z,11Z,13E)-tetraenoic acid; Homo sapiens [Yu 2003]
- (15S)-HPETE -> ?; Homo sapiens [Yu 2007]
- (8R)-HPETE -> ?; Homo sapiens [Yu 2003]

Metals and ions:
- Fe2+ (contains Fe2+); Homo sapiens [Yu 2003, Yu 2005, Yu 2007]

Function:
- malfunction (intra-amniotic delivery of epidermal lipoxygenase-3 (eLOX-3) to mice at gestational day 14.5, both via an adenoviral vector and as recombinant protein, results in fetal growth restriction and intrauterine death. Periodic acid-Schiff staining and RT-PCR analysis of placentae from fetuses exposed to eLOX-3 indicate a lack of glycogen trophoblasts in the junctional zone. Placenta-specific gene expression is altered. Thus, the observed prenatal toxicity of eLOX-3 can be due to a strong effect on placental development. Placentae from eLOX-3-exposed fetuses have an altered structure. Short life-span of eLOX-3 null mice); Mus musculus [Vierling 2014]
- metabolism (eLOX3, is not a functional lipoxygenase enzyme, but has catalytic activity as a hydroperoxide isomerase); Homo sapiens [Yu 2007]
- physiological function (metabolites of the epidermal lipoxygenase-3 (eLOX-3) are involved in various metabolic pathways. Intra-amniotic delivery of eLOX-3 to mice at gestational day 14.5, both via an adenoviral vector and as recombinant protein, results in fetal growth restriction and intrauterine death. Periodic acid-Schiff staining and RT-PCR analysis of placentae from fetuses exposed to eLOX-3 indicate a lack of glycogen trophoblasts in the junctional zone. Placenta-specific gene expression is altered. Thus, the observed prenatal toxicity of eLOX-3 can be due to a strong effect on placental development. eLOX-3 appears to have some impact on the expression of genes that indirectly influence fetal development); Mus musculus [Vierling 2014]
- physiological function (the enzyme participates in the normal process of skin differentiation); Homo sapiens [Yu 2005]

Source tissue:
- keratinocyte; Homo sapiens [Yu 2005]
- skin; Homo sapiens [Yu 2003]

Variants:
- intra-amniotic delivery of eLOX-3 to mice at gestational day 14.5, both via an adenoviral vector and as recombinant protein, expression of the placenta-specific genes Tpbpa, Pcdh12, Muc1, Gcm1, SynA, and PL-1, encoding trophoblast-specific protein alpha, protocadherin 12, mucin 1, glial cell missing homologue 1, syncytin A, and placental lactogen 1, respectively, is analyzed in SYBR green-based real-time RT-PCR assays. Analysis of toxicity of eLOX-3 and dose-dependence of fetal survival, overview. Placentae from eLOX-3-exposed fetuses have an altered structure; Mus musculus [Vierling 2014]
- R396S (no detectable activity with (12R)-HPETE); Homo sapiens [Yu 2005]
- V500F (no detectable activity with (12R)-HPETE); Homo sapiens [Yu 2005]

Cloning:
- expressed in Escherichia coli BL21(DE3) cells; Homo sapiens [Yu 2003]
- gene Aloxe3, intra-amniotic delivery of eLOX-3 to mice at gestational day 14.5, both via an adenoviral vector and as recombinant protein; Mus musculus [Vierling 2014]
- mutant enzymes are expressed in Escherichia coli and COS7 cells; Homo sapiens [Yu 2005]

Purification:
- Ni-NTA column chromatography; Homo sapiens [Yu 2003]

Enzyme: EC 5.4.4.7: hydroperoxy icosatetraenoate isomerase.
Class: Isomerases > Intramolecular transferases > Transferring hydroxy groups
Synonyms: ALOXE3, eLOX3, epidermal lipoxygenase-3, epidermal LOX type 3, hepoxilin synthase
BRENDA pathways: arachidonic acid metabolism
KEGG pathways: Arachidonic acid metabolism
MetaCyc pathways: acylceramide biosynthesis and processing; arachidonate metabolites biosynthesis
Protein:
- Homo sapiens [Yu 2003, Yu 2005, Yu 2007]
- Aloxe3 (Q9WV07); Mus musculus [Vierling 2014]
Names used:
- ALOXE3; Homo sapiens, Mus musculus [Yu 2003, Vierling 2014]
- eLOX-3; Mus musculus [Vierling 2014]
- eLOX3; Homo sapiens [Yu 2003, Yu 2005, Yu 2007]
- epidermal lipoxygenase-3; Homo sapiens, Mus musculus [Yu 2005, Yu 2007, Vierling 2014]
- epidermal LOX type 3; Homo sapiens [Yu 2003]
- hepoxilin synthase; Homo sapiens [Yu 2005]

References:
[Yu 2003] Yu, Z.; Schneider, C.; Boeglin, W.E.; Marnett, L.J.; Brash, A.R. The lipoxygenase gene ALOXE3 implicated in skin differentiation encodes a hydroperoxide isomerase (2003), Proc. Natl. Acad. Sci. USA, 100, 9162-9167.
[Yu 2005] Yu, Z.; Schneider, C.; Boeglin, W.E.; Brash, A.R. Mutations associated with a congenital form of ichthyosis (NCIE) inactivate the epidermal lipoxygenases 12R-LOX and eLOX3 (2005), Biochim. Biophys. Acta, 1686, 238-247.
[Yu 2007] Yu, Z.; Schneider, C.; Boeglin, W.E.; Brash, A.R. Epidermal lipoxygenase products of the hepoxilin pathway selectively activate the nuclear receptor PPARalpha (2007), Lipids, 42, 491-497.
[Vierling 2014] Vierling, F.; Dick, A.; Wahlbuhl, M.; Krieg, P.; Henke, C.; Ruebner, M.; Schneider, H. Surprising prenatal toxicity of epidermal lipoxygenase-3 (2014), Placenta, 35, 776-779 .